Kinetic measurements of one enzymatic reaction
Mesocricetus auratus: 3alpha-hydroxysteroid dehydrogenase (A-specific) (EC 1.1.1.213). Source: Demonstration of 3 alpha(17 beta)-hydroxysteroid dehydrogenase distinct from 3 alpha-hydroxysteroid dehydrogenase in hamster liver (PMID 2317205).
  - forward direction; tissue liver; rate law Michaelis-Menten; pH 7.5, 25 °C; kcat/Km(17alpha,21-Dihydroxy-5beta-pregnane-3,11,20-trione) 3.667e+05 M^-1 s^-1, kcat 0.4333 s^-1, concentration(17alpha,21-Dihydroxy-5beta-pregnane-3,11,20-trione) 2e-07 to 2.4e-06 M, Km(17alpha,21-Dihydroxy-5beta-pregnane-3,11,20-trione) 1.2e-06 M, concentration(NADPH) 0.0001 M
Mus musculus: 3(or 17)alpha-hydroxysteroid dehydrogenase (EC 1.1.1.209), Akr1c21 (Q91WR5). Source: Characterization of two isoforms of mouse 3(17)alpha-hydroxysteroid dehydrogenases of the aldo-keto reductase family (PMID 15577209).
  - forward direction; tissue kidney; rate law Michaelis-Menten; recombinant; pH 7, 25 °C; concentration(NADPH) 0.0001 M, kcat/Km(17alpha,21-Dihydroxy-5beta-pregnane-3,11,20-trione) 6667 M^-1 s^-1, kcat 0.05833 s^-1, Km(17alpha,21-Dihydroxy-5beta-pregnane-3,11,20-trione) 8.4e-06 M
  - forward direction; tissue kidney; rate law Michaelis-Menten; recombinant; pH 7, 25 °C; kcat/Km(17alpha,21-Dihydroxy-5beta-pregnane-3,11,20-trione) 8333 M^-1 s^-1, concentration(NADPH) 0.0001 M, kcat 0.05833 s^-1, Km(17alpha,21-Dihydroxy-5beta-pregnane-3,11,20-trione) 6.4e-06 M
Mus musculus: 3alpha-hydroxysteroid dehydrogenase (B-specific) (EC 1.1.1.50). Source: Purification and characterization of NADP+-dependent 3 alpha-hydroxysteroid dehydrogenase from mouse liver cytosol (PMID 3170514).
  - reverse direction; tissue liver; rate law Michaelis-Menten; pH 9.5, 25 °C; Vmax 0.0001147 mol s^-1 g^-1, Km(Tetrahydrocortisone) 0.000167 M, Vmax/Km(Tetrahydrocortisone) 0.6967 katal M^-1 g^-1, concentration(NADP+) 0.00025 M
  - forward direction; tissue liver; rate law Michaelis-Menten; pH 7, 25 °C; Km(17alpha,21-Dihydroxy-5beta-pregnane-3,11,20-trione) 1.7e-06 M, concentration(NADPH) 7.5e-05 M, Vmax 4.35e-05 mol s^-1 g^-1, Vmax/Km(17alpha,21-Dihydroxy-5beta-pregnane-3,11,20-trione) 25.5 katal M^-1 g^-1

Reaction: H+ + NADPH + 17alpha,21-Dihydroxy-5beta-pregnane-3,11,20-trione <-> NADP+ + Tetrahydrocortisone (SABIO-RK)